A compound

Properties:
* Formula: C21H36O2
* Exact mass: 320.2715
* Mol weight: 320.51

Reactions:
* 3beta-Hydroxy-4,4-dimethylsteroid + NADH + H+ + Oxygen <=> this compound + NAD+ + H2O (R12357, EC 1.14.13.246)
* this compound + NADH + H+ + Oxygen <=> 3beta-Hydroxy-4beta-formyl-4alpha-methylsteroid + NAD+ + 2 H2O (R12358, EC 1.14.13.246)

This compound is 3beta-Hydroxy-4beta-hydroxymethyl-4alpha-methylsteroid.
KEGG compound C22104

Comment:
* Generic compound in reaction hierarchy

Cross-references:
* PubChem: 405226299
